iUMN146_1321: Threonine and Lysine Metabolism
Organism: Escherichia coli UM146
19 reactions and 20 genes.

1. Aspartate kinase (ASPK), EC 2.7.2.4
   L-Aspartate + ATP <=> 4-Phospho-L-aspartate + ADP  (cytosol)
   Genes: thrA or metL or UM146_20235

2. Aspartate-semialdehyde dehydrogenase (ASAD), EC 1.2.1.11
   L-Aspartate 4-semialdehyde + NADP+ + Phosphate <=> 4-Phospho-L-aspartate + H+ + NADPH  (cytosol)
   Genes: UM146_17270

3. L-allo-threonine dehydrogenase (ATHRDHr), EC 1.1.1.381
   L-Allo-threonine + NADP+ <=> L-2-Amino-3-oxobutanoate + H+ + NADPH  (cytosol)
   Genes: UM146_09295

4. L-2-amino-3-oxobutanoate decarboxylation (spontaneous) (AOBUTDs), EC 1.1.1.381
   L-2-Amino-3-oxobutanoate + H+ => Aminoacetone + CO2  (cytosol)
   Genes: none (spontaneous)

5. Aminopropanol dehydrogenase reversible (APPLDHr), EC 2.3.1.37, 1.1.1.75
   Aminoacetone + H+ + NADH <=> 1-Aminopropan-2-ol + NAD+  (cytosol)
   Genes: gldA

6. Homoserine dehydrogenase (NADPH) (HSDy), EC 1.1.1.3
   L-Homoserine + NADP+ <=> L-Aspartate 4-semialdehyde + H+ + NADPH  (cytosol)
   Genes: metL or thrA

7. Dihydrodipicolinate synthase (DHDPS)
   L-Aspartate 4-semialdehyde + Pyruvate => 2,3-Dihydrodipicolinate + 2 H2O + H+  (cytosol)
   Genes: UM146_04275

8. Dihydrodipicolinate reductase (NADPH) (DHDPRy), EC 1.3.1.26
   2,3-Dihydrodipicolinate + H+ + NADPH => NADP+ + 2,3,4,5-Tetrahydrodipicolinate  (cytosol)
   Genes: UM146_22930

9. Tetrahydrodipicolinate succinylase (THDPS), EC 2.3.1.117
   H2O + Succinyl-CoA + 2,3,4,5-Tetrahydrodipicolinate => CoA + N-Succinyl-2-L-amino-6-oxoheptanedioate  (cytosol)
   Genes: dapD

10. Succinyldiaminopimelate transaminase (SDPTA), EC 2.6.1.17
   2-Oxoglutarate + N-Succinyl-LL-2,6-diaminoheptanedioate <=> L-Glutamate + N-Succinyl-2-L-amino-6-oxoheptanedioate  (cytosol)
   Genes: argD

11. Homoserine kinase (HSK), EC 2.7.1.39
   ATP + L-Homoserine => ADP + H+ + O-Phospho-L-homoserine  (cytosol)
   Genes: UM146_22790

12. Threonine synthase (THRS), EC 4.2.3.1
   H2O + O-Phospho-L-homoserine => Phosphate + L-Threonine  (cytosol)
   Genes: UM146_22795

13. Threonine aldolase (THRA), EC 4.1.2.5, 4.1.2.48
   L-Threonine => Acetaldehyde + Glycine  (cytosol)
   Genes: glyA or UM146_13300

14. Succinyl-diaminopimelate desuccinylase (SDPDS), EC 3.5.1.18
   H2O + N-Succinyl-LL-2,6-diaminoheptanedioate => LL-2,6-Diaminoheptanedioate + Succinate  (cytosol)
   Genes: UM146_04310

15. Diaminopimelate epimerase (DAPE), EC 5.1.1.7
   LL-2,6-Diaminoheptanedioate <=> Meso-2,6-Diaminoheptanedioate  (cytosol)
   Genes: dapF

16. Diaminopimelate decarboxylase (DAPDC), EC 4.1.1.20
   Meso-2,6-Diaminoheptanedioate + H+ => CO2 + L-Lysine  (cytosol)
   Genes: UM146_02235

17. Lysine decarboxylase (LYSDC), EC 4.1.1.18
   H+ + L-Lysine => 1,5-Diaminopentane + CO2  (cytosol)
   Genes: UM146_23735 or UM146_20895

18. L-allo-Threonine Aldolase (THRA2)
   L-Allo-threonine => Acetaldehyde + Glycine  (cytosol)
   Genes: glyA or UM146_13300

19. Phospho-L-threonine phosphatase (periplasmic) (PTHRpp), EC 3.1.3
   H2O + L-Threonine O-3-phosphate => Phosphate + L-Threonine  (periplasm)
   Genes: aphA